# hsa-miR-495-5p

Organism: Homo sapiens
Source: miRTarBase
Content: experimentally tested microRNA to target interactions; genes are those of the organism named

Weak evidence from HITS-CLIP, PMID 22927820 (1):
EIF2AK2

Weak evidence from HITS-CLIP, PMID 23313552 (5):
- B4GALT7 (beta-1,4-galactosyltransferase 7)
- GLUL (glutamate-ammonia ligase)
- PLEKHA8 (pleckstrin homology domain containing A8)
- PRKAA2 (protein kinase AMP-activated catalytic subunit alpha 2)
- SINHCAF (SIN3-HDAC complex associated factor)

Weak evidence from HITS-CLIP, PMID 23824327 (6):
SPIC, CSMD2, MRPS18C, GRIN2B, ADO, DSN1

Weak evidence from PAR-CLIP, PMID 20371350 (4):
ZFP36L1, GSKIP, RPLP0, VAMP3

Weak evidence from PAR-CLIP, PMID 21572407 (9):
- DEPDC1 (DEP domain containing 1)
- ENPP5 (ectonucleotide pyrophosphatase/phosphodiesterase family member 5)
- GNL3 (G protein nucleolar 3)
- GNL3L (G protein nucleolar 3 like)
- LAMC1 (laminin subunit gamma 1)
- NHS (NHS actin remodeling regulator)
- PNPO (pyridoxamine 5'-phosphate oxidase)
- SLC25A46 (solute carrier family 25 member 46)
- YAF2 (YY1 associated factor 2)

Weak evidence from PAR-CLIP, PMID 22012620 (6):
CELF1, DYRK2, PLSCR4, PTGDR, RTTN, SF3B1

Weak evidence from PAR-CLIP, PMID 22100165 (3):
- NYAP2 (neuronal tyrosine-phosphorylated phosphoinositide-3-kinase adaptor 2)
- UFL1 (UFM1 specific ligase 1)
- TRPV2 (transient receptor potential cation channel subfamily V member 2)

Weak evidence from PAR-CLIP, PMID 22291592 (1):
TRIM56

Weak evidence from PAR-CLIP, PMID 23446348 (9):
MTHFD2, H3C7, GAS1, CARF, UBBP4, ZNF318, ZNF264, ZNF747, CALM1

Weak evidence from PAR-CLIP, PMID 23592263 (23):
- ARPC5 (actin related protein 2/3 complex subunit 5)
- CCSER2 (coiled-coil serine rich protein 2)
- CTTN (cortactin)
- ERGIC2 (ERGIC and golgi 2)
- FADS6 (fatty acid desaturase 6)
- GNS (glucosamine (N-acetyl)-6-sulfatase)
- H3C8 (H3 clustered histone 8)
- HLA-B (major histocompatibility complex, class I, B)
- KCNK6 (potassium two pore domain channel subfamily K member 6)
- KIAA1586 (KIAA1586)
- KLF6 (KLF transcription factor 6)
- MORN4 (MORN repeat containing 4)
- MSANTD3 (Myb/SANT DNA binding domain containing 3)
- NECAB3 (N-terminal EF-hand calcium binding protein 3)
- OPA3 (outer mitochondrial membrane lipid metabolism regulator OPA3)
- PTP4A2 (protein tyrosine phosphatase 4A2)
- RDH13 (retinol dehydrogenase 13)
- SIGLEC14 (sialic acid binding Ig like lectin 14)
- TAF8 (TATA-box binding protein associated factor 8)
- TM4SF1 (transmembrane 4 L six family member 1)
- UBB (ubiquitin B)
- UBN2 (ubinuclein 2)
- ZNF587 (zinc finger protein 587)

Weak evidence from PAR-CLIP, PMID 23708386 (1):
SMAD2

Weak evidence from PAR-CLIP, PMID 24398324 (4):
NHLRC3, SECISBP2L, SLC10A7, ZNF281

Weak evidence from PAR-CLIP, PMID 26701625 (4):
- PRR27 (proline rich 27)
- ACBD5 (acyl-CoA binding domain containing 5)
- ZNF556 (zinc finger protein 556)
- TSPYL1 (TSPY like 1)

Weak evidence from PAR-CLIP, PMID 27292025 (16):
- ESF1 (ESF1 nucleolar pre-rRNA processing protein)
- SLC49A4 (solute carrier family 49 member 4)
- SSR1 (signal sequence receptor subunit 1)
- FBXO47 (F-box protein 47)
- KLF2 (KLF transcription factor 2)
- SIRT3 (sirtuin 3)
- SMIM19 (small integral membrane protein 19)
- EFCAB11 (EF-hand calcium binding domain 11)
- BCL10 (BCL10 immune signaling adaptor)
- CD209 (CD209 molecule)
- PTCD2 (pentatricopeptide repeat domain 2)
- TRPV1 (transient receptor potential cation channel subfamily V member 1)
- CAMK2N1 (calcium/calmodulin dependent protein kinase II inhibitor 1)
- NOL9 (nucleolar protein 9)
- CYP20A1 (cytochrome P450 family 20 subfamily A member 1)
- ETV7 (ETS variant transcription factor 7)
